Curated chemical-gene interactions, Comparative Toxicogenomics Database
Organism: Homo sapiens

Interactions in context:
- the compound inhibits the reaction [arsenite results in increased phosphorylation of TARDBP protein] (PMID 29109149)

Compound: PF-670462 (MeSH C522839)
